A lipid-related gene of Homo sapiens (LIPID MAPS Proteome Database).

Summary: This gene encodes a member of the EDG family of receptors, which are G protein-coupled receptors. This protein has been identified as a functional receptor for sphingosine 1-phosphate and likely contributes to the regulation of angiogenesis and vascular endothelial cell function. [provided by RefSeq, Jul 2008]
Function: Receptor for the lysosphingolipid sphingosine 1- phosphate (S1P). S1P is a bioactive lysophospholipid that elicits diverse physiological effect on most types of cells and tissues. When expressed in rat HTC4 hepatoma cells, is capable of mediating S1P-induced cell proliferation and suppression of apoptosis.
Similarity: Belongs to the G-protein coupled receptor 1 family.
Subcellular Location: Cell membrane; Multi-pass membrane protein.
Tissue Specificity: Expressed in all tissues, but most abundantly in heart, placenta, kidney, and liver.
Reactome pathways: G alpha (i) signalling events; Lysosphingolipid and LPA receptors
GO function: G-protein coupled receptor activity (TAS); integrin binding (IPI); lipid binding (TAS); sphingosine-1-phosphate receptor activity (IEA)
GO process: adenylate cyclase-inhibiting G-protein coupled receptor signaling pathway (IEA); anatomical structure morphogenesis (TAS); cytokine production (IEA); G-protein coupled receptor signaling pathway (TAS); inflammatory response (TAS); negative regulation of establishment of endothelial barrier (IMP); positive regulation of cell proliferation (TAS); positive regulation of cytosolic calcium ion concentration (TAS); regulation of interleukin-1 beta production (IEA)
GO component: integral component of plasma membrane (TAS); plasma membrane (IDA)
Domains: EDG-3 sphingosine 1-phosphate receptor; G protein-coupled receptor, rhodopsin-like; GPCR, rhodopsin-like, 7TM; Sphingosine 1-phosphate receptor

This is S1PR3, sphingosine-1-phosphate receptor 3 (Homo sapiens).